Reaction catalysed:
- a ribonucleoside 5'-phosphate + ATP = a ribonucleoside 5'-diphosphate + ADP
Rhea reactions: a ribonucleoside 5'-phosphate + ATP = a ribonucleoside 5'-diphosphate + ADP (RHEA:24036)
Cofactors recorded on its proteins: Mg(2+) (9)

Swiss-Prot proteins (16 in 10 organisms):
- Bos taurus (Bovine): AK1 (P00570), AK4 (Q0VCP1)
- Cyprinus carpio (Common carp): ak1 (P12115)
- Gallus gallus (Chicken): AK1 (P05081)
- Homo sapiens (Human): AK1 (P00568), AK4 (P27144), AK9 (Q5TCS8)
- Mesocricetus auratus (Golden hamster): Ak1 (P86195)
- Mus musculus (Mouse): Ak1 (Q9R0Y5), Ak4 (Q9WUR9), Ak9 (G3UYQ4)
- Oryctolagus cuniculus (Rabbit): AK1 (P00569)
- Pongo abelii (Sumatran orangutan) (Pongo pygmaeus abelii): AK4 (Q5R421)
- Rattus norvegicus (Rat): Ak1 (P39069), Ak4 (Q9WUS0)
- Sus scrofa (Pig): AK1 (P00571)

This is EC 2.7.4.4, nucleoside-phosphate kinase.
Other names: NMP-kinase
Class: Transferases (EC 2.-.-.-) > Transferring phosphorus-containing groups (EC 2.7.-.-) > Phosphotransferases with a phosphate group as acceptor (EC 2.7.4.-)
Comments:
- Many nucleotides can act as acceptors.
- Other nucleoside triphosphates can act instead of ATP.
